MNXR165037: coenzyme F420-1:gamma-L-glutamate ligase

Reaction: GDP + oxidized factor 420-7 + H(+) + phosphate = GTP + oxidized factor 420-6 + L-glutamate
Mass and charge balanced.
Compounds:
- GDP (MNXM1103285; chebi:58189), C10H12N5O11P2, charge -3, SMILES NC1=NC2=C(N=CN2[C@@H]2O[C@H](COP(=O)([O-])OP(=O)([O-])[O-])[C@@H](O)[C@H]2O)C(=O)N1
- oxidized factor 420-7 (MNXM1370415; metacycM:CPD-19651), C54H61N10O33P, charge -10, SMILES C[C@H](OP(=O)([O-])OC[C@@H](O)[C@@H](O)[C@@H](O)CN1C2=CC(O)=CC=C2C=C2C(=O)[N-]C(=O)N=C21)C(=O)N[C@@H](CCC(=O)N[C@@H](CCC(=O)N[C@@H](CCC(=O)N[C@@H](CCC(=O)N[C@@H](CCC(=O)N[C@@H](CCC(=O)N[C@@H](CCC(=O)[O-])C(=O)[O-])C(=O)[O-])C(=O)[O-])C(=O)[O-])C(=O)[O-])C(=O)[O-])C(=O)[O-]
- H(+) (MNXM1; mnx:PROTON), H, charge 1, SMILES [H+]
- phosphate (MNXM9; chebi:43474), HO4P, charge -2, SMILES [H]OP(=O)([O-])[O-]
- GTP (MNXM1103553; chebi:37565), C10H12N5O14P3, charge -4, SMILES NC1=NC2=C(N=CN2[C@@H]2O[C@H](COP(=O)([O-])OP(=O)([O-])OP(=O)([O-])[O-])[C@@H](O)[C@H]2O)C(=O)N1
- oxidized factor 420-6 (MNXM1364512; metacycM:CPD-19652), C49H55N9O30P, charge -9, SMILES C[C@H](OP(=O)([O-])OC[C@@H](O)[C@@H](O)[C@@H](O)CN1C2=CC(O)=CC=C2C=C2C(=O)[N-]C(=O)N=C21)C(=O)N[C@@H](CCC(=O)N[C@@H](CCC(=O)N[C@@H](CCC(=O)N[C@@H](CCC(=O)N[C@@H](CCC(=O)N[C@@H](CCC(=O)[O-])C(=O)[O-])C(=O)[O-])C(=O)[O-])C(=O)[O-])C(=O)[O-])C(=O)[O-]
- L-glutamate (MNXM741173; chebi:29985), C5H8NO4, charge -1, SMILES [NH3+][C@@H](CCC(=O)[O-])C(=O)[O-]
EC numbers: 6.3.2.34 (coenzyme F420-1:gamma-L-glutamate ligase)

The same reaction in each source database:
- MetaCyc RXN-20714: oxidized factor 420-6 + L-glutamate + GTP => oxidized factor 420-7 + GDP + phosphate + H+
